MNXR167602: reaction in the MetaNetX namespace

Reaction: (4Z,7Z,10Z,13Z,16Z,19Z)-docosahexaenoyl-CoA (MNXM1104405) + A (MNXM35) + 2 H2O (WATER) = (7Z,10Z,13Z,16Z,19Z)-docosapentaenoyl-CoA (MNXM1104511) + AH2 (MNXM1105763) + O2 (MNXM735438)
Not balanced or not checked.
Compounds:
- (4Z,7Z,10Z,13Z,16Z,19Z)-docosahexaenoyl-CoA (MNXM1104405; chebi:74298), C43H62N7O17P3S, charge -4, SMILES CC/C=C\C/C=C\C/C=C\C/C=C\C/C=C\C/C=C\CCC(=O)SCCNC(=O)CCNC(=O)[C@H](O)C(C)(C)COP(=O)([O-])OP(=O)([O-])OC[C@H]1O[C@@H](N2C=NC3=C2N=CN=C3N)[C@H](O)[C@@H]1OP(=O)([O-])[O-]
- A (MNXM35; chebi:13193), H4*, charge 0, SMILES [H][*]([H])([H])[H]
- H2O (WATER; mnx:WATER), H2O, charge 0, SMILES [H]O[H]
- (7Z,10Z,13Z,16Z,19Z)-docosapentaenoyl-CoA (MNXM1104511; chebi:73870), C43H64N7O17P3S, charge -4, SMILES CC/C=C\C/C=C\C/C=C\C/C=C\C/C=C\CCCCCC(=O)SCCNC(=O)CCNC(=O)[C@H](O)C(C)(C)COP(=O)([O-])OP(=O)([O-])OC[C@H]1O[C@@H](N2C=NC3=C2N=CN=C3N)[C@H](O)[C@@H]1OP(=O)([O-])[O-]
- AH2 (MNXM1105763; chebi:17499), H4*, charge 0, SMILES [H][*]([H])([H])[H]
- O2 (MNXM735438; chebi:15379), O2, charge 0, SMILES O=O

The same reaction in each source database:
- Rhea 39295: (7Z,10Z,13Z,16Z,19Z)-docosapentaenoyl-CoA + AH2 + O2 = (4Z,7Z,10Z,13Z,16Z,19Z)-docosahexaenoyl-CoA + A + 2 H2O
